Organism: Escherichia coli K-12 MG1655
Source: ECMDB

Proteins:
Cytidine deaminase (cdd, b2143, P0ABF6); Nucleoside permease nupG (nupG, b2964, P0AFF4); Phosphopentomutase (deoB, b4383, P0A6K6); Uridine phosphorylase (udp, b3831, P12758)

Metabolites:
Ammonium; Cytidine; D-Ribose-5-phosphate; Hydrogen ion; Magnesium; Phosphate; Ribose-1-phosphate; Uracil; Uridine; Water

Reactions of these enzymes among the pathway's metabolites:
1. Cytidine + Hydrogen Ion + Water => Uridine + Ammonium; enzyme: Cytidine deaminase (cdd)
2. Ribose-1-phosphate => D-Ribose-5-phosphate (PMID 22102590); enzyme: Phosphopentomutase (deoB)

Pathway: pyrimidine ribonucleosides degradation (PW002104)